Organism: Azoarcus olearius

Sub-pathway: (R)-pantoate from 3-methyl-2-oxobutanoate
Step 1 of 2: 3-methyl-2-oxobutanoate hydroxymethyltransferase, gene panB (azo3144), UniProt A1KAA5, EC 2.1.2.11
  (6R)-5,10-methylene-5,6,7,8-tetrahydrofolate + 3-methyl-2-oxobutanoate + H2O = 2-dehydropantoate + (6S)-5,6,7,8-tetrahydrofolate [RHEA:11824]
  Cofactors: Mg(2+)
  Location: Cytoplasm
  Evidence for the pathway: by sequence model

Sub-pathway: (R)-pantothenate from (R)-pantoate and beta-alanine
Step 1 of 1: Pantothenate synthetase, gene panC (azo3145), UniProt A1KAA6, EC 6.3.2.1
  (R)-pantoate + beta-alanine + ATP = (R)-pantothenate + AMP + diphosphate + H(+) [RHEA:10912]
  Location: Cytoplasm
  Evidence for the pathway: by sequence model

Pathway: (R)-pantothenate biosynthesis (cofactor biosynthesis) in Azoarcus olearius.
